A KEGG ortholog group

Functional classification
KEGG Orthology (KO) > Not Included in Pathway or Brite > Unclassified: genetic information processing > Translation

This ortholog is RING finger protein unkempt.
KEGG ortholog K23048
Symbol: UNK

Genes in model organisms
Homo sapiens (human): UNK
Mus musculus (house mouse): Unk
Rattus norvegicus (rat): Unk
Danio rerio (zebrafish): unk

References
Murn J et al. Control of a neuronal morphology program by an RNA-binding zinc finger protein, Unkempt. Genes Dev 29:501-12 (2015) doi:10.1101/gad.258483.115
